Pentose phosphate pathway in Clostridium botulinum (strain Kyoto / Type A2)

Class: Carbohydrate degradation

Sub-pathway: D-glyceraldehyde 3-phosphate and beta-D-fructose 6-phosphate from D-ribose 5-phosphate and D-xylulose 5-phosphate (non-oxidative stage)
Step 2 of 3: Transaldolase, gene tal (CLM_1452), UniProt C1FL18, EC 2.2.1.2
  D-sedoheptulose 7-phosphate + D-glyceraldehyde 3-phosphate = D-erythrose 4-phosphate + beta-D-fructose 6-phosphate [RHEA:17053]
  Location: Cytoplasm
  Function: Transaldolase involved in the non-oxidative phase in the pentose phosphate pathway. Catalyzes the reversible conversion of sedoheptulose-7-phosphate and D-glyceraldehyde 3-phosphate into erythrose-4-phosphate and beta-D-fructose 6-phosphate. Transaldolase is important for the balance of metabolites in the pentose-phosphate pathway.
  Evidence for the pathway: by sequence model
